A lipid-related gene of Macaca mulatta (LIPID MAPS Proteome Database).

KEGG pathways: Fat digestion and absorption; Glycerolipid metabolism; Glycerophospholipid metabolism; Metabolic pathways; Triacylglycerol biosynthesis
GO function: 1-acylglycerol-3-phosphate O-acyltransferase activity (IEA)
GO process: phosphatidic acid biosynthetic process (IEA); positive regulation of cytokine production (IEA)
GO component: membrane (IEA)
Domains: 1-acyl-sn-glycerol-3-phosphate acyltransferase; Phospholipid/glycerol acyltransferase

This is AGPAT1, 1-acylglycerol-3-phosphate O-acyltransferase 1 (lysophosphatidic acid acyltransferase, alpha) (Macaca mulatta).